PSMC3
Organism: Homo sapiens
Identifier: P17980
Protein name: 26S proteasome regulatory subunit 6A

Regulation collected from pathway and interaction resources:
SNCA (Alpha-synuclein) inhibits PSMC3 [BioGRID, Wang; PMID 12551928, 15591046]
Signalling regulators without a cited paper, each activates PSMC3: AURKB, CAMKK1, CLK1, CLK2, DYRK4, MAPKAPK5, NEK2, SYK, TGFBR2, WEE1 [Wang]; CDK4, CDK5 [PhosphoNetworks, Wang]; LTA, TNF [KEGG]
Small molecules without a cited paper, each acts on PSMC3: 11556711, 25183872, 387447 [CancerDrugsDB]
Binding partners, no direction known: AMOTL2 [HINT, HuRI, IntAct; PMID 24255178, 32296183]; ATXN1 [HPRD, IntAct, SPIKE; PMID 16713569, 32814053]; FBXO28 [HINT, HuRI, IntAct; PMID 33961781, 32296183]; NDRG1 [HPRD, SPIKE; PMID 17220478, 17145710]; PAAF1 [HINT, IntAct, SPIKE, Wang; PMID 17353931, 33961781, 35271311, 17145710]; PSMA1 [HINT, Macrophage, Wang; PMID 27342858, 27428775, 27791164, 28292943, 28541292, 29636472, 30479383, 32783951, 35271311, 35477760, 35858375, 15653075, 9620878, 9741626]; PSMA2 [HINT, Macrophage, SPIKE, Wang; PMID 33961781, 35271311, 15653075, 9620878, 9741626, 16713569]; PSMA3 [HINT, Macrophage, Wang; PMID 27342858, 27428775, 27791164, 28292943, 28541292, 29636472, 30479383, 32783951, 35271311, 35477760, 35858375, 15653075, 9620878, 9741626]; PSMA4 [Macrophage, Wang; PMID 15653075, 9620878, 9741626]; PSMA5 [HINT, Macrophage, Wang; PMID 27342858, 27428775, 27791164, 28292943, 28541292, 29636472, 30479383, 32783951, 35271311, 35477760, 35858375, 15653075, 9620878, 9741626]; PSMA6 [HINT, Macrophage, Wang; PMID 29636472, 32783951, 35271311, 15653075, 9620878, 9741626]; PSMA7 [Macrophage, Wang; PMID 15653075, 9620878, 9741626]; PSMB1 [Macrophage, Wang; PMID 9620878, 9741626]; PSMB10 [Macrophage, Wang; PMID 15653075]; PSMB2 [HINT, Macrophage, Wang; PMID 35271311, 35858375, 9620878, 9741626]; PSMB3 [HINT, Macrophage, Wang; PMID 33961781, 35271311, 15653075, 9620878, 9741626]; PSMB4 [Macrophage, Wang; PMID 15653075, 9620878, 9741626]; PSMB5 [Macrophage, Wang; PMID 9620878, 9741626]; PSMB6 [Macrophage, Wang; PMID 15653075, 9620878, 9741626]; PSMB7 [HINT, Macrophage, Wang; PMID 33961781, 35271311, 15653075, 9620878, 9741626]; PSMB8 [Macrophage, Wang; PMID 15653075, 9620878, 9741626]; PSMB9 [Macrophage, Wang; PMID 15653075]; PSMC1 [HINT, Macrophage, Wang; PMID 26496610, 27342858, 27791164, 29636472, 30479383, 32783951, 33961781, 35271311, 35477760, 9476896]; PSMC2 [HINT, Macrophage, Wang; PMID 22901813, 27342858, 27428775, 27791164, 28292943, 28541292, 28689658, 29636472, 30479383, 32783951, 33961781, 35271311, 35477760, 35858375, 9476896]; PSMC3 [BioGRID, HINT, HPRD, HuRI, IntAct, Lit-BM-17; PMID 37256937, 11463857, 21675959, 28292943, 8419915, 25416956, 32296183]; PSMC4 [HINT, HPRD, IntAct, Lit-BM-17, Macrophage, SPIKE, Wang; PMID 17353931, 27342858, 27428775, 27791164, 28292943, 28541292, 29636472, 30479383, 32783951, 33961781, 35271311, 35477760, 35858375, 8419915, 11463857, 22275368, 26186194, 9476896, 16713569]; PSMC5 [BioGRID, HINT, HPRD, Lit-BM-17, Macrophage, SPIKE, Wang; PMID 20431057, 11463857, 19490896, 28292943, 29636472, 30479383, 33961781, 35271311, 35477760, 35858375, 20810900, 22275368, 26186194, 9476896, 16713569]; PSMC6 [HINT, HuRI, IntAct, Macrophage, SPIKE, Wang; PMID 19490896, 27342858, 27428775, 27791164, 28292943, 28541292, 28689658, 29636472, 30479383, 32783951, 33961781, 35271311, 35477760, 35858375, 25416956, 32296183, 9476896, 16713569]; PSMD1 [HINT, Macrophage, Wang; PMID 33961781, 35271311, 9476896]; PSMD10 [HINT, IntAct, SPIKE, Wang; PMID 17353931, 19490896, 33961781, 17145710]
Binding partners, no direction known: PSMD11 [HINT, Macrophage, Wang; PMID 33961781, 35271311, 9476896]; PSMD12 [HINT, Wang; PMID 28292943, 33961781, 35271311]; PSMD13 [HINT, IntAct, Macrophage, SPIKE, Wang; PMID 17353931, 29636472, 30479383, 32783951, 33961781, 35271311, 35477760, 9476896]; PSMD14 [HINT, Wang; PMID 26496610, 27791164, 29636472, 30479383, 32783951, 33961781, 35477760, 35858375]; PSMD2 [HINT, Macrophage, Wang; PMID 33961781, 35271311, 9476896]; PSMD3 [HINT, Macrophage, Wang; PMID 33961781, 35271311, 9476896]; PSMD4 [HINT, Macrophage, SPIKE, Wang; PMID 16990800, 27791164, 28292943, 29636472, 30479383, 32783951, 33961781, 35271311, 35477760, 35858375, 9476896]; PSMD5 [HINT, Macrophage, Wang; PMID 19490896, 33961781, 9476896]; PSMD6 [HINT, IntAct, Macrophage, SPIKE, Wang; PMID 17353931, 33961781, 35271311, 9476896, 17145710]; PSMD7 [HINT, Macrophage, Wang; PMID 19615732, 27791164, 28292943, 29636472, 30479383, 32783951, 33961781, 35271311, 35477760, 35858375, 9476896]; PSMD8 [Macrophage, Wang; PMID 9476896]; PSMD9 [HINT, HuRI, IntAct, SPIKE, Wang; PMID 19490896, 33961781, 35271311, 25416956, 31515488, 32296183, 16713569]; STX11 [HPRD, SPIKE; PMID 16169070, 16713569]; TRAF4 [HINT, HuRI, InnateDB, IntAct, Lit-BM-17; PMID 16969126, 33961781, 32296183, 26186194]; TRAF6 [CancerCellMap, HPRD, InnateDB, NetPath, SPIKE, Wang; PMID 14743216, 17145710]; TXNRD2 [Lit-BM-17, SPIKE; PMID 11463857, 16713569]; UCHL5 [HINT, Wang; PMID 18922472, 19490896, 19615732, 33961781, 35271311]; VHL [HPRD, Lit-BM-17, SPIKE; PMID 14556007, 16713569]

Intercellular roles and location: ecm, intracellular
NetPath pathways: Tumor necrosis factor (TNF) alpha